EC 2.1.1.320: type II protein arginine methyltransferase

Reaction catalysed:
- L-arginyl-[protein] + 2 S-adenosyl-L-methionine = N(omega),N(omega)'-dimethyl-L-arginyl-[protein] + 2 S-adenosyl-L-homocysteine + 2 H(+)
Comments:
- The enzyme catalyzes the methylation of one of the terminal guanidino nitrogen atoms in arginine residues within proteins, forming monomethylarginine, followed by the methylation of the second terminal nitrogen atom to form a symmetrical dimethylarginine.
- The mammalian enzyme is active in both the nucleus and the cytoplasm, and plays a role in the assembly of snRNP core particles by methylating certain small nuclear ribonucleoproteins. cf. EC 2.1.1.319, EC 2.1.1.321 and EC 2.1.1.322.
- Formerly EC 2.1.1.23, EC 2.1.1.124, EC 2.1.1.125 and EC 2.1.1.126.
Class: Transferases (EC 2.-.-.-) > Transferring one-carbon groups (EC 2.1.-.-) > Methyltransferases (EC 2.1.1.-)
Rhea reactions: L-arginyl-[protein] + 2 S-adenosyl-L-methionine = N(omega),N(omega)'-dimethyl-L-arginyl-[protein] + 2 S-adenosyl-L-homocysteine + 2 H(+) (RHEA:48108)

Swiss-Prot proteins (26 in 16 organisms):
- Bos taurus (Bovine): PRMT5 (A7YW45), NDUFAF7 (Q2KHV5)
- Caenorhabditis elegans: prmt-5 (P46580), nuaf-7 (Q09644)
- Danio rerio (Zebrafish) (Brachydanio rerio): ndufaf7 (Q08BY0)
- Dictyostelium discoideum (Social amoeba): prmt5 (Q54KI3), midA (Q54S83)
- Drosophila melanogaster (Fruit fly): CG17726 (Q9VGR2)
- Homo sapiens (Human): PRMT5 (O14744), PRMT9 (Q6P2P2), NDUFAF7 (Q7L592)
- Macaca fascicularis (Crab-eating macaque) (Cynomolgus monkey): PRMT5 (Q4R5M3)
- Mus musculus (Mouse): Prmt5 (Q8CIG8), Prmt9 (Q3U3W5), Ndufaf7 (Q9CWG8)
- Oryza sativa subsp. indica (Rice): PRMT5 (A2X0Q3)
- Oryza sativa subsp. japonica (Rice): PRMT5 (Q6YXZ7)
- Pongo abelii (Sumatran orangutan) (Pongo pygmaeus abelii): PRMT5 (Q5R698)
- Rattus norvegicus (Rat): Ndufaf7 (Q5XI79)
- Saccharomyces cerevisiae (strain ATCC 204508 / S288c) (Baker's yeast): HSL7 (P38274), YKL162C (P36052)
- Schizosaccharomyces pombe (strain 972 / ATCC 24843) (Fission yeast): SPAC25A8.03c (O14138)
- Xenopus laevis (African clawed frog): prmt5 (Q6NUA1), prmt9 (A0JMU5), ndufaf7 (Q6GQ37)
- Xenopus tropicalis (Western clawed frog) (Silurana tropicalis): ndufaf7 (Q5BKM6)
